Pathway figure: Illustration of the PI3K (left) and TP53, inside the nucleus, (right) signaling pathways [21, 22]
Paper: Detecting PI3K and TP53 Pathway Disruptions in Early‐Onset Colorectal Cancer Among Hispanic/Latino Patients. Cecilia Monge, et al. Cancer Med. 2025 Apr;14(7). PMC11959147, F1
Automatic matches of the figure's words to Homo sapiens gene names (unchecked): PTEN, IGF1, DEPTOR, ATM, ATR, CHEK2, MDM2, BAX

Caption: Illustration of the PI3K (left) and TP53, inside the nucleus, (right) signaling pathways [21, 22]. The left panel illustrates the PI3K pathway, a key intracellular signaling cascade involved in cell proliferation, survival, and metabolism. Upon activation by epidermal growth factor (EGF) binding to its receptor (EGFR), phosphorylation of PI3K occurs, leading to downstream activation of AKT. This process is negatively regulated by PTEN, a tumor suppressor that dephosphorylates PIP3 to inhibit pathway hyperactivation. Further downstream, mTORC1 is activated, contributing to cellular growth, metabolism, and cancer progression. Genetic alterations in components of this pathway, including PIK3CA mutations and PTEN deletions, are frequently observed in colorectal cancer (CRC). The right panel depicts the TP53 signaling pathway, a critical regulator of genomic stability and cellular response to DNA damage. DNA damage activates ATM and ATR kinases, which phosphorylate CHK1/CHK2, leading to the stabilization and activation of p53. Activated p53 transcriptionally regulates key target genes involved in cell cycle arrest (p21, CDKN1A), DNA repair, apoptosis (BAX, PUMA), and senescence. Negative regulation of p53 by MDM2 and MDM4 results in its degradation under normal conditions, while mutations in TP53 disrupt its tumor‐suppressive functions, contributing to CRC progression. These pathways play crucial roles in colorectal cancer development and therapy resistance, making them important targets for molecular characterization in early‐onset CRC among Hispanic/Latino patients
